Reaction: Glycine cleavage system H (MNXM1089644) + octanoyl-[acyl-carrier protein] (MNXM728538) = [Glycine cleavage system H]-N6-octanoyl-L-lysine (MNXM1089646) + Acyl-carrier protein (MNXM740694)
Not balanced or not checked.

The same reaction in each source database:
- KEGG: Octanoyl-[acp] + Glycine cleavage system H <=> [Glycine cleavage system H]-N6-octanoyl-L-lysine + Acyl-carrier protein

Names: octanoyl-[acp]:glycine-cleavage-system-H N-octanoyltransferase; lipoyl(octanoyl) transferase
EC numbers: 2.3.1.181 (lipoyl(octanoyl) transferase)
Source identifiers: KEGG R12428
MetaNetX MNXR163836
